Pathway figure: Schematic representation of the soluble fibrinogen transduction pathway of NO efflux from human erythrocytes supported by in vitro studies of hyperfibrinogenemia model under the presence of calpeptin inhibitor of PTP [,,,]
Paper: Human Erythrocyte Acetylcholinesterase in Health and Disease. Carlota Saldanha. Molecules. 2017 Sep;22(9):1499. PMC6151671, F3

Caption: Schematic representation of the soluble fibrinogen transduction pathway of NO efflux from human erythrocytes supported by in vitro studies of hyperfibrinogenemia model under the presence of calpeptin inhibitor of PTP [,,,]. A: The soluble fibrinogen binding to erythrocyte membrane (blue color) CD47 (red color) [].
